bradykinin, Sar-(D-Phe(8))des-Arg(9)
Oryctolagus cuniculus, Comparative Toxicogenomics Database, MeSH C072121

Interactions in context:
- bradykinin, Sar-(D-Phe(8))des-Arg(9) binds to and results in increased activity of BDKRB1 protein (PMID 17931716)
- dexamethasone 21-phosphate inhibits the reaction [lipopolysaccharide, Escherichia coli O111 B4 promotes the reaction [bradykinin, Sar-(D-Phe(8))des-Arg(9) binds to and results in increased activity of BDKRB1 protein]] (PMID 17931716)
- Enalapril promotes the reaction [bradykinin, Sar-(D-Phe(8))des-Arg(9) binds to and results in increased activity of BDKRB1 protein] (PMID 17931716)
- lipopolysaccharide, Escherichia coli O111 B4 promotes the reaction [bradykinin, Sar-(D-Phe(8))des-Arg(9) binds to and results in increased activity of BDKRB1 protein] (PMID 17931716)
